12-Hydroxychelirubine (cpd03088) in ModelSEED biochemistry

formula C21H17NO6, charge 0, mass 379.0; SMILES COc1cc2c(c3c1-c1cc(O)c4cc5c(cc4c1N(C)C3)OCO5)OCO2; InChIKey LEHAJESKGINQOW-UHFFFAOYSA-N

Synonyms: 12-Hydroxydihydrochelirubine; 12-hydroxydihydrochelirubine; 5-methoxy-13-methyl-13,14-dihydro-2H,10H-[1,3]dioxolo[4,5-i][1,3]dioxolo[4',5':4,5]benzo[1,2-c]phenanthridin-7-ol

KEGG C05193; MetaCyc 12-HYDROXYDIHYDROCHELIRUBINE; ChEBI 15716

Formed in:
- NADPH + O2 + H+ + Dihydrochelirubine => H2O + NADP + 12-Hydroxychelirubine (rxn03222, EC 1.14.13.57)
- O2 + Dihydrochelirubine + reduced [NADPH--hemoprotein reductase] <=> H2O + H+ + 12-Hydroxychelirubine + oxidized [NADPH--hemoprotein reductase] (rxn48602)
Consumed in:
- S-Adenosyl-L-methionine + 12-Hydroxychelirubine <=> S-Adenosyl-homocysteine + H+ + Dihydromacarpine (rxn03219, EC 2.1.1.120)